Proteomic Shifts Reflecting Oxidative Stress and Reduced Capacity for Protein Synthesis, and Alterations to Mitochondrial Membranes in Neurospora crassa Lacking VDAC
Proteomic Shifts Reflecting Oxidative Stress and Reduced Capacity for Protein Synthesis, and Alterations to Mitochondrial Membranes in Neurospora crassa Lacking VDAC. Sabbir R. Shuvo, et al. Microorganisms. 2022 Feb;10(2):198. PMC8877502, F2

Metabolic pathway that includes proteins present at non-wild-type levels in ΔPor-1. Pathway details were obtained from KEGG pathways (https://www.genome.jp/kegg/pathway.html, accessed 21 November 2021, []) and only the segments of pathways that include proteins in relatively higher or lower amounts are shown for clarity. (a) Shikimate pathway and aromatic amino acid biosynthesis (KEGG pathways shikimate ncr00400 and sulfur amino acids ncr00920, respectively). Intermediates are as follows: panel A: a: 7-phospho-2-dehydro-3-deoxy-D-arabino-heptonate; b: 3-dehydroxyquinate; c: 3-dehydroshikamate; d: shikimate 3-phosphate; e: 5-O-(1-carboxyvinyl)-3-phosphoshikamate; f: prephenate; g: 4-hydroxy-phenylpyruvate; h: phenylpyruvate; i: anthranilate; j: N-(5-phospho-β-D-ribosyl)-anthranilate; k: 1-(2-carboxyphenylamino)-1′-deoxy-D-ribulose-5-phosphate. (b) Amino acid biosynthesis (ncr00260, ncr00270) and sulfur metabolism (ncr00920) APS: adenosine 5′ phosphosulfate; PAPS: 3′ phosphoadenosine 5′ phosphosulfate: OAA: oxaloacetate; PEP, phosphoenolpyruvate (c) TCA cycle and pyruvate metabolism (ncr00020 and ncr00620) AcCoA: acetyl coenzyme A; ssaThPP: succinate semialdehyde thiamine diphosphate; sdhla: s-succinyldihydrolipoamide-E.

Text mining of the figure suggests these Homo sapiens genes: FUT3, PAEP, PREP, PTPN22, KLK3, SH2B2
